Organism: Shigella dysenteriae serotype 1 (strain Sd197)

Sub-pathway: D-fructose 6-phosphate from N-acetylneuraminate
Step 1 of 5: N-acetylneuraminate lyase, gene nanA (SDY_3400), UniProt Q32BB4, EC 4.1.3.3
  aceneuramate = aldehydo-N-acetyl-D-mannosamine + pyruvate [RHEA:23296]
  Location: Cytoplasm
  Function: Catalyzes the reversible aldol cleavage of N-acetylneuraminic acid (sialic acid; Neu5Ac) to form pyruvate and N-acetylmannosamine (ManNAc) via a Schiff base intermediate.
  Evidence for the pathway: by sequence model
Step 3 of 5: N-acetylmannosamine-6-phosphate 2-epimerase, gene nanE (SDY_3398), UniProt Q32BB6, EC 5.1.3.9
  an N-acyl-D-mannosamine 6-phosphate => an N-acyl-D-glucosamine 6-phosphate [RHEA:23932]
  aldehydo-N-acetyl-D-mannosamine 6-phosphate => N-acetyl-D-glucosamine 6-phosphate [RHEA:25257]
  Function: Epimerase involved in the degradation of sialic acid. Converts N-acetylmannosamine-6-phosphate (ManNAc-6-P) to N-acetylglucosamine-6-phosphate (GlcNAc-6-P).
  Evidence for the pathway: by sequence model
Step 5 of 5: Glucosamine-6-phosphate deaminase, gene nagB (SDY_0612), UniProt Q32IQ2, EC 3.5.99.6
  alpha-D-glucosamine 6-phosphate + H2O = beta-D-fructose 6-phosphate + NH4(+) [RHEA:12172]
  Regulation: Allosterically activated by N-acetylglucosamine 6-phosphate (GlcNAc6P).
  Evidence for the pathway: by sequence model

Pathway: N-acetylneuraminate degradation (amino-sugar metabolism) in Shigella dysenteriae serotype 1 (strain Sd197).
